microRNA: hsa-mir-506-3p
Species: Homo sapiens
Database: miRTarBase
Content: experimentally tested microRNA to target interactions; genes are those of the organism named

Repressed targets with strong evidence (1):
- PTBP1 (polypyrimidine tract binding protein 1): Luciferase reporter assay, Western blotting (site acuuggcuuccuuGUGCCUUa); PMID 37169555
